# DVU0569 regulon

Organism: Desulfohalobium retbaense DSM 5692
Source: RegPrecise 3
Regulator type: Transcription factor
Regulation mode: activator
Size: 1 genes in 1 operons
Method: comparative genomics reconstruction; positions are relative to the first gene's start codon

Regulated operons:
- ald. Site: TGGTTCTTTTGCGTACCA at -344 (score 4.7). Genes: ald (Dret_1485): Alanine dehydrogenase (EC 1.4.1.1).

Biological process: Amino acid metabolism
Regulator family: Fis
Regulator locus tag: Dret_1486
Regulog: DVU0569 - Desulfovibrionales
